# Formamide
KEGG compound C00488
Also called: Methanamide

Properties
  Formula: CH3NO
  Exact mass: 45.0215
  Mol weight: 45.04

Reactions
  Formamide + H2O <=> Formate + Ammonia (R00524, EC 3.5.1.49)
  Formamide <=> Hydrogen cyanide + H2O (R01408, EC 4.2.1.66)
  N-Formimino-L-glutamate + H2O <=> L-Glutamate + Formamide (R02285, EC 3.5.3.8)

Pathways
  Cyanoamino acid metabolism (map00460)
  Nitrogen metabolism (map00910)
  Metabolic pathways (map01100)
  Carbon metabolism (map01200)

Cross-references
  CAS: 75-12-7
  PubChem: 3771
  PDB-CCD: ARF[PDBj]
  NIKKAJI: J1.941K
